Pathway figure: Schematic depiction of hCG/cAMP signaling pathway in trophoblasts
Paper: Spatiotemporal regulation of cAMP signaling controls the human trophoblast fusion. Pascale Gerbaud, et al. Front Pharmacol. 2015;6:202. PMC4569887, F2
Possible Homo sapiens genes, matched automatically to the figure's text: CGA, HTC2, CGB5, CGB3, LHCGR, LHB, CNGA1, CNGA2, CNGA3, CNGA4, CNGB1, CNGB3, HCN1, HCN2, HCN3, HCN4, ATP8A2, ALDH7A1, PDE2A, PDE9A, PDE10A, PDE11A, PDE1A, PDE1B, PDE1C, PDE3A, PDE3B, PDE4A, PDE4B, PDE4C, PDE4D, PDE6A, PDE6B, PDE6C, PDE7A, PDE7B, PDE8A, PDE8B, PRKAR1A, PRKAR1B, PRKAR2A, PRKAR2B, PRKACA, PRKACB, PRKACG, RAPGEF3, RAPGEF4, LRPAP1, MTG1

Caption: Schematic depiction of hCG/cAMP signaling pathway in trophoblasts. Ligand (hCG) binding to the LH/CG-R receptor (LH/CG-R), a G protein-coupled receptor (GPCR), activates adenylyl cyclase (AC) in its proximity and generates pools of cAMP. The local concentration and distribution of the cAMP gradient is limited by phosphodiesterases (PDEs), that hydrolyse cAMP to 5′-AMP. Subcellular structures may harbor specific isozymes of protein kinase A (PKA) that, through anchoring to A-kinase-anchoring proteins (AKAPs), are localized in the vicinity of the receptor and the cyclase. PDEs are also anchored and serve to limit the extension and duration of cAMP gradients. These mechanisms serve to localize and limit the assembly and triggering of specific pathways to a defined area of the cell close to the substrate. Cyclic AMP has effects on a range of effector molecules encompassing PKA, PDEs, Epacs (exchange proteins activated by cAMP) and cyclic nucleotide-gated ion channels (CNGs).
